MNXR202488: reaction in the MetaNetX namespace

Reaction: 10,13-dihydroxyoctadecanoate (MNXM1379470) = (10S)-hydroxy-(12Z)-octadecenoate (MNXM815692) + H2O (WATER)
Mass and charge balanced.

The same reaction in each source database:
- Rhea 76603: (12Z)-10-hydroxyoctadecenoate + H2O = 10,13-dihydroxyoctadecanoate
